EC 5.4.99.5: chorismate mutase (BRENDA) (part 1 of 6)
Reaction: chorismate = prephenate
Class: Isomerases > Intramolecular transferases > Transferring other groups
Synonyms: Mutase, chorismate, Chorismate mutase/prephenate dehydratase, P protein, P-protein, chorismate mutase, BsCM, MjCM, EcCM, TtCM, EcCM-R, PheA, AroA, MI-CM-1, CM, MtCM, MI-CM-2, YCM, Mycobacterium tuberculosis H37Rv chorismate mutase, Mycobacterium tuberculosis chorismate mutase, MtbCM, Bacillus subtilis chorismate mutase, CM-TyrAp, chorismate mutase-prephenate dehydrogenase, CM-prephenate dehydratase, Rv0948c, 90-MtCM, 105-MtCM, y2828, CM-1, CM2, CM1, CM/PDT, CM0819, chorismate mutase 1, AroQ, CM/PDT/PDHG, PpCM1, PpCM2, SmCM, AmtCM1, AmtCM2, MTB CM, MTB chorismate mutase, AtCM1, AtCM2, AtCM3, BTH_I1596, NC30, Bphy_7813, Tparo7, aro7, BsCM_2, CM type 2, AroH, BsAroH, Rv1885c
BRENDA pathways: phenylalanine metabolism
KEGG pathways: Biosynthesis of secondary metabolites; Phenylalanine, tyrosine and tryptophan biosynthesis
MetaCyc pathways: L-phenylalanine biosynthesis I; L-phenylalanine biosynthesis II; L-tyrosine biosynthesis I; L-tyrosine biosynthesis II; L-tyrosine biosynthesis III; bacilysin biosynthesis; salinosporamide A biosynthesis

Protein in Mycobacterium tuberculosis: studied in [Qamra 2005, Sasso 2005, Qamra 2006, Ferrer 2011, Jeankumar 2014]; recombinant protein coded by the open reading frame Rv0948; recombinant protein coded by the open reading frame Rv1885c [Prakash 2005]; Rv1885c (P9WIB9) (encoded by Rv1885c) [Krengel 2006]; Rv1885c (P9WIB9) [Agrawal 2007, Kim 2006, Okvist 2006, Alokam 2014]; Sequence data for Mycobacterium tuberculosis H37Rv and Mycobacterium leprae TN were obtained from the TubercuList (http://genolist.pasteur.fr/TubercuList/) and Leproma (http://genolist.pasteur.fr/Leproma/) databases; intracellular pathogen, studies of construction of mycobacterial reporter plasmids, organization of Rv0948c and Rv1885c promoter region, analysis of promoter activity [Schneider 2008]; Rv0948c (P9WIC1) [Kim 2008, Okvist 2009, Sasso 2009]; Rv1885c (P9WIB9) (secretory isoform) [Khanapur 2017]
Reaction and mechanism in Mycobacterium tuberculosis: Chorismate = prephenate (the active site is formed within a single chain without any contribution from the second chain in a dimer) [Kim 2006]; Chorismate = prephenate (the enzyme catalyzes the conversion of chorismate to prephenate, which is formally a Claisen rearrangement that proceeds via an endo-oxabicyclic transition state with a chair-like geometry) [Alokam 2014]
Natural substrates and products in Mycobacterium tuberculosis: Chorismate -> Prephenate [Qamra 2005, Sasso 2005, Prakash 2005, Krengel 2006, Qamra 2006, Agrawal 2007, Kim 2006, Okvist 2006, Jeankumar 2014, Alokam 2014]; Chorismate => Prephenate [Khanapur 2017]
Substrates and products in Mycobacterium tuberculosis: Chorismate -> Prephenate [Kim 2008, Sasso 2009, Ferrer 2011]; Chorismate -> Prephenate (the enzyme catalyzes the Claisen rearrangement of chorismate to prephenate) [Okvist 2009]; Chorismate => Prephenate (the rearrangement of chorismate to prephenate is strongly exergonic and essentially irreversible in nature) [Khanapur 2017]; the isozyme encoded by Rv1885c is characterized as a mono-functional chorismate mutase [Khanapur 2017]
Activators (+) in Mycobacterium tuberculosis: 3-deoxy-D-arabino-heptulosonate-7-phosphate synthase [Okvist 2009]; 3-deoxy-D-arabino-heptulosonate-7-phosphate synthase (the catalytic efficiency of chorismate mutase increases 140fold on addition of 3-deoxy-D-arabino-heptulosonate-7-phosphate synthase, chorismate mutase forms a complex with 3-deoxy-D-arabino-heptulosonate-7-phosphate synthase and that complex formation both increases the CM activity by more than two orders of magnitude and endows chorismate mutase with regulatory features) [Sasso 2009]; neither pH variation between 5.9 and 8.7, nor provision of 0.1 mg/ml bovine serum albumin, 2 mM Ca2+, 10 mM Mg2+, 1 mM EDTA, 1 mM EGTA, 1 mM 1,10-phenanthroline, 1 mM L-phenylalanine, 1 mM L-tyrosine, 1 mM L-tryptophan, or 0.6 mM salicylate affect catalytic activity by more than a factor of 2 [Sasso 2009]
Inhibitors (-) in Mycobacterium tuberculosis: L-tryptophan (allosteric inhibitor) [Qamra 2005]; 8-hydroxy-2-oxa-bicyclo[3.3.1]non-6-ene-3,5-dicarboxylic acid (competitive inhibition) [Sasso 2005]; adamantane-1-phosphonate (no inhibitory effect up to concentrations of 0.1 and 1 mM) [Sasso 2005]; the enzyme is greatly inhibited at acidic pH. L-phenylalanine, L-tyrosine, and L-tryptophan moderately enhance activity at low concentrations, but they inhibit the enzyme at higher concentrations [Prakash 2005]; L-tryptophan (allosteric. The Trp at the dimer interface interacts extensively with residues from both subunits. The unexpected gene duplication possibly leads to a different allosteric regulation mechanism than that is known for other CMs) [Qamra 2006]; Unlike the other known prokaryotic CMs, the Mycobacterium tuberculosis enzyme exhibits allosteric regulation by aromatic amino acids, a feature limited to the eukaryotic CMs. The active site of MtbCM is seen to be blocked due to the presence of a sulfate ion in the structure. It therefore appears that sulphate acts as an inhibitor of the enzyme by blocking the entry of the substrate into the active site. In MtbCM the allosteric site is close to the active site [Qamra 2006]; (2Z)-2-(4-chlorophenyl)-3-(4,5-dimethoxy-2-nitrophenyl)prop-2-enoic acid [Agrawal 2007]; (3R,6Z)-8-hydroxy-2-azabicyclo[3.3.3]undec-6-ene-3,5-dicarboxylic acid [Agrawal 2007]; (3S,6Z)-8-hydroxy-2-azabicyclo[3.3.3]undec-6-ene-3,5-dicarboxylic acid [Agrawal 2007]; (3S,6Z)-8-hydroxy-2-oxabicyclo[3.3.3]undec-6-ene-3,5-dicarboxylic acid [Agrawal 2007]; 4-[[2-(3,4-dimethoxyphenyl)ethyl]amino]-3-nitro-5-sulfamoylbenzoic acid [Agrawal 2007]; methyl 4-(methylamino)-3-nitrobenzoate [Agrawal 2007]; aza inhibitors. Competitive inhibition, Saccharomyces cerevisiae chorismate mutase inhibitors and the substrate chorismic acid used for pharmacophore model generation. These inhibitors do not alter Vmax at the higher concentration of substrate (1-5 mM) [Agrawal 2007]; N-[[3-(tert-butoxycarbonyl)-2-phenyl-1,3-thiazolidin-4-yl]carbonyl]leucine [Agrawal 2007]; *MtCM is not regulated by the aromatic amino acids. The x-ray structure of *MtCM does not have an allosteric regulatory site in the protein [Kim 2006]; (1S,3S,5R,6R)-6-hydroxy-4-oxabicyclo[3.3.1]non-7-ene-1,3-dicarboxylate (endo-oxabicyclic dicarboxylic acid is a good geometric mimic of transition state) [Okvist 2006]; L-Phe (28% residual activity at 0.2 mM) [Sasso 2009]; L-Trp (96% residual activity at 0.2 mM) [Sasso 2009]
Inhibitors (-) in Mycobacterium tuberculosis: L-Tyr (63% residual activity at 0.2 mM) [Sasso 2009]; (1R,3R,5S,8R)-8-hydroxy-2-oxabicyclo[3.3.1]non-6-ene-3,5-dicarboxylic acid [Khanapur 2017]; (1R,3R,5S,8R)-8-hydroxy-5-nitro-2-azabicyclo[3.3.1]non-6-ene-3-carboxylic acid [Khanapur 2017]; (1R,3R,5S,8R)-8-hydroxy-5-nitro-2-oxabicyclo[3.3.1]non-6-ene-3-carboxylic acid [Khanapur 2017]; (1R,3S,5S,8R)-8-hydroxy-2-oxabicyclo[3.3.1]non-6-ene-3,5-dicarboxylic acid [Khanapur 2017]; (1R,3S,5S,8R)-8-hydroxy-5-nitro-2-oxabicyclo[3.3.1]non-6-ene-3-carboxylic acid [Khanapur 2017]; (1R,3S,6S,8S,10S)-10-hydroxy-4-oxo-5-oxa-2-azatricyclo[4.3.1.13,8]undecane-8-carboxylic acid [Khanapur 2017]; (1R,5R,8R)-8-hydroxy-2-oxabicyclo[3.3.1]nona-3,6-diene-3,5-dicarboxylic acid [Khanapur 2017]; (1R,5S,8R)-8-hydroxy-2-azabicyclo[3.3.1]non-6-ene-3,5-dicarboxylic acid [Khanapur 2017]; (1S,2aR,2bR,3S)-4-oxohexahydro-1H-5-oxa-2b-aza-1,3-methanocyclopropa[cd]indene-1-carboxylic acid [Khanapur 2017]; (2Z)-2-(4-chlorophenyl)-3-[4-(dimethoxymethyl)-2-nitrophenyl]prop-2-enoic acid (competitive) [Khanapur 2017]; (Z)-3-(4-nitrobenzylidene)indolin-2-one (MIC is 0.0235 mM) [Khanapur 2017]; 1-(2-(tert-butyl)-5-chloro-7-(methylsulfonyl)-1H-indol-3-yl)ethan-1-one (45% inhibition at 0.03 mM) [Khanapur 2017]; 1-aminoadamantane [Khanapur 2017]; 1-hydroxyadamantane [Khanapur 2017]; 2-chloro-3-(5,6-difluoro-1H-indol-3-yl)quinoxaline [Khanapur 2017, Jeankumar 2014]; 2-chloro-4-(ethoxycarbonyl)-1-hydroxy-6-methylquinolin-1-ium [Khanapur 2017]; 2-[2-[3-(tert-butoxycarbonyl)-2-phenyl-1,3-thiazolidin-4-yl]ethyl]-4-methylpentanoic acid (competitive) [Khanapur 2017]; 3-((dihydroxyamino)thio)-4-((3,5-dimethoxyphenethyl)amino)-5-nitrobenzoic acid (competitive) [Khanapur 2017]; 3-(3-methoxyphenyl)-5,6,7,8-tetrahydrobenzo[b]thieno[2,3d]pyrimidin-4[3H]-one [Khanapur 2017, Jeankumar 2014]; 3-amino-1-(3-(4-hydroxybut-1-yn-1-yl)phenyl)-1H-benzol[f]chromene-2-carbonitril [Khanapur 2017, Jeankumar 2014]; 3-chloroadamantane [Khanapur 2017]; 5-naphthyl-7-propyl-3H-pyrazolo-[4,3-d][1,2,3]triazin-4[5h]-one [Khanapur 2017, Jeankumar 2014]; 6'-iodo-1,3-dihydro-1'H-spiro[indene-2,2'-quinazolin]-4'(3'H)-one (a spiro 2,3-dihydroquinazolin-4(1H)-one) [Khanapur 2017]; 6,6'-dinitro-[1,1'-biphenyl]-2,2'-dicarboxylic acid [Khanapur 2017]; 6-hydroxyadamantane [Khanapur 2017]; 6-hydroxybicyclo[3.3.1]nonane-1,3-dicarboxylic acid [Khanapur 2017]; adamantan phosphonic acid [Khanapur 2017]; Adamantane-1-acetic acid [Khanapur 2017]; adamantane-1-carboxylic acid [Khanapur 2017]
Inhibitors (-) in Mycobacterium tuberculosis: carvacrol [Khanapur 2017]; ethyl 4-(2-(4-hydroxybut-1-yn-1-yl)phenyl)-6-methyl-2-oxo-1,2,3,4-tetrahydropyrimidine-5-carboxylate [Khanapur 2017]; indoline-2,3-dione [Khanapur 2017]; methyl 4-(methylamino)-3-nitrobenzoate (competitive) [Khanapur 2017]; development and synthesis of transition state analogues and small molecule compounds as enzyme inhibitors [Khanapur 2017]; N-(4-fluoro-2-(5-fluoro-1-(methylsulfonyl)-1H-inden-2-yl)phenyl)methanesulfonamide [Khanapur 2017]; (Z)-3-((5-nitrothiazol-2-yl)imino)indolin-2-one [Jeankumar 2014]; (Z)-3-((6-nitrobenzo[d]thiazol-2-yl)imino)indolin-2-one [Jeankumar 2014]; (Z)-3-(hydroxyimino)indolin-2-one [Jeankumar 2014]; (Z)-N-(1-acetyl-2-oxoindolin-3-ylidene)hydrazinecarbothioamide [Jeankumar 2014]; (Z)-N-(1-acetyl-2-oxoindolin-3-ylidene)hydrazinecarboxamide [Jeankumar 2014]; (Z)-N-(2-oxoindolin-3-ylidene)hydrazinecarbothioamide [Jeankumar 2014]; (Z)-N-(2-oxoindolin-3-ylidene)hydrazinecarboxamide [Jeankumar 2014]; 1-(prop-1-en-2-yl)indoline-2,3-dione [Jeankumar 2014]; 1-acetylindoline-2,3-dione [Jeankumar 2014]; 1-ethylindoline-2,3-dione [Jeankumar 2014]; 1-isopropylindoline-2,3-dione [Jeankumar 2014]; 1-methylindoline-2,3-dione [Jeankumar 2014]; 1-phenylindoline-2,3-dione [Jeankumar 2014]; 1-pivaloylindoline-2,3-dione [Jeankumar 2014]; 3-((5-nitrothiophen-2-yl)methylene)indolin-2-one [Jeankumar 2014]; 3-(4-nitrobenzylidene)indolin-2-one [Jeankumar 2014]; 4-(3,4-dimethoxyphenethylamino)-3-nitro-5-sulfamoylbenzoic acid [Jeankumar 2014, Alokam 2014]; 5-(2,3-dichlorophenyl)indoline-2,3-dione [Jeankumar 2014]; 5-(2,5-dimethylphenyl)indoline-2,3-dione [Jeankumar 2014]; 5-(4-(3-(tert-butyl)phenyl)piperazin-1-yl)indoline-2,3-dione [Jeankumar 2014]; 5-(4-(furan-2-carbonyl)piperazin-1-yl)indoline-2,3-dione [Jeankumar 2014]; 5-(4-methylpiperazin-1-yl)indoline-2,3-dione [Jeankumar 2014]; 5-(piperazin-1-yl)indoline-2,3-dione [Jeankumar 2014]; 5-(piperidin-1-yl)indoline-2,3-dione [Jeankumar 2014]; 5-phenylindoline-2,3-dione [Jeankumar 2014]; ethambutol [Jeankumar 2014]; isatin [Jeankumar 2014]; isoniazid [Jeankumar 2014]; discovery and structure optimization of a series of isatin derivatives as Mycobacterium tuberculosis chorismate mutase inhibitors, synthesis of enzyme inhibitors, overview [Jeankumar 2014]; rifampicin [Jeankumar 2014]; 1-isopropyl-2-methoxy-4-methylbenzene [Alokam 2014]; 2-isopropyl-5-methylphenyl acetate [Alokam 2014]; 2-methyl-5-(prop-1-en-2-yl)cyclohexanol [Alokam 2014]
Inhibitors (-) in Mycobacterium tuberculosis: 3-chloroquinoxaline [Alokam 2014]; 3-isopropylphenol [Alokam 2014]; 3-methyl-5-(propan-2-yl)phenol [Alokam 2014]; 5-isopropyl-2-methylaniline [Alokam 2014]; 5-naphthyl-7-propyl-3H-pyrazolo[4,3-d][1,2,3]triazin-4(5H)-one [Alokam 2014]; carvacrol (lead compound) [Alokam 2014]; eugenol [Alokam 2014]; menthol [Alokam 2014]; identification and structure-activity relationship study of carvacrol derivatives as Mycobacterium tuberculosis chorismate mutase inhibitors, structure-based e-pharmacophore modeling, overview. Database screening using the crystal structure of the MTB CM bound transition state intermediate (PDB ID 2FP2) as framework. No inhibition by 3-(6-(benzyloxy)-1H-indol-1-yl)propanoic acid, 5-isopropyl-2-methylphenyl acetate, 4-bromo-5-isopropyl-2-methylphenol, 4-nitro-5-isopropyl-2-methylphenol, 4-isopropyl-2-methoxy-1-methylbenzene, 4-bromo-2-isopropyl-5-methylphenol, 4-nitro-2-isopropyl-5-methylphenol, and 4-chloro-2-isopropyl-5-methylphenol [Alokam 2014]; N-[(3-(2-amino-3-cyano-2H-benzo[h]chromen-4-y))phenyl]methylidyne]-2-hydroxyethanaminium [Alokam 2014]; neoisopulegol [Alokam 2014]; o-Cresol [Alokam 2014]; p-cymene [Alokam 2014]; Thymol [Alokam 2014]; Vanillin [Alokam 2014]
Ki in Mycobacterium tuberculosis: 0.0037 mM for 8-hydroxy-2-oxa-bicyclo[3.3.1]non-6-ene-3,5-dicarboxylic acid [Sasso 2005]; 0.0057 mM for 4-[[2-(3,4-dimethoxyphenyl)ethyl]amino]-3-nitro-5-sulfamoylbenzoic acid (4-[[2-(3,4-dimethoxyphenyl)ethyl]amino]-3-nitro-5-sulfamoylbenzoic acid shows the most potent inhibition with Ki value of 0.0057 mM against MtCM) [Agrawal 2007]; 0.01771 mM for (2Z)-2-(4-chlorophenyl)-3-(4,5-dimethoxy-2-nitrophenyl)prop-2-enoic acid [Agrawal 2007]; 0.0211 mM for N-[[3-(tert-butoxycarbonyl)-2-phenyl-1,3-thiazolidin-4-yl]carbonyl]leucine [Agrawal 2007]; 0.0288 mM for methyl 4-(methylamino)-3-nitrobenzoate [Agrawal 2007]; 0.0057 mM for 3-((dihydroxyamino)thio)-4-((3,5-dimethoxyphenethyl)amino)-5-nitrobenzoic acid (pH 7.0, 37°C) [Khanapur 2017]; 0.0177 mM for 2-[2-[3-(tert-butoxycarbonyl)-2-phenyl-1,3-thiazolidin-4-yl]ethyl]-4-methylpentanoic acid (pH 7.0, 37°C) [Khanapur 2017]; 0.0211 mM for (2Z)-2-(4-chlorophenyl)-3-[4-(dimethoxymethyl)-2-nitrophenyl]prop-2-enoic acid (pH 7.0, 37°C) [Khanapur 2017]; 0.0288 mM for methyl 4-(methylamino)-3-nitrobenzoate (pH 7.0, 37°C) [Khanapur 2017]; 0.0057 mM for 4-(3,4-dimethoxyphenethylamino)-3-nitro-5-sulfamoylbenzoic acid (pH and temperature not specified in the publication) [Alokam 2014]
IC50 in Mycobacterium tuberculosis: 0.007 mM for Saccharomyces cerevisiae chorismate mutase inhibitors ((3S,6Z)-8-hydroxy-2-oxabicyclo[3.3.3]undec-6-ene-3,5-dicarboxylic acid) [Agrawal 2007]; 1.2 mM for Saccharomyces cerevisiae chorismate mutase inhibitors ((3S,6Z)-8-hydroxy-2-azabicyclo[3.3.3]undec-6-ene-3,5-dicarboxylic acid) [Agrawal 2007]; 18 mM for Saccharomyces cerevisiae chorismate mutase inhibitors ((3R,6Z)-8-hydroxy-2-azabicyclo[3.3.3]undec-6-ene-3,5-dicarboxylic acid) [Agrawal 2007]; 0.00101 mM for indoline-2,3-dione (pH 7.0, 37°C) [Khanapur 2017]; 0.0148 mM for ethyl 4-(2-(4-hydroxybut-1-yn-1-yl)phenyl)-6-methyl-2-oxo-1,2,3,4-tetrahydropyrimidine-5-carboxylate (pH 7.0, 37°C) [Khanapur 2017]; 0.01513 mM for 5-naphthyl-7-propyl-3H-pyrazolo-[4,3-d][1,2,3]triazin-4[5h]-one (pH 7.0, 37°C) [Khanapur 2017]; 0.01563 mM for 3-amino-1-(3-(4-hydroxybut-1-yn-1-yl)phenyl)-1H-benzol[f]chromene-2-carbonitril (pH 7.0, 37°C) [Khanapur 2017]; 0.0197 mM for 2-chloro-3-(5,6-difluoro-1H-indol-3-yl)quinoxaline (pH 7.0, 37°C) [Khanapur 2017]; 0.0198 mM for 3-(3-methoxyphenyl)-5,6,7,8-tetrahydrobenzo[b]thieno[2,3d]pyrimidin-4[3H]-one (pH 7.0, 37°C) [Khanapur 2017]; 0.0239 mM for 2-chloro-4-(ethoxycarbonyl)-1-hydroxy-6-methylquinolin-1-ium (pH 7.0, 37°C) [Khanapur 2017]; 0.00093 mM for 3-((5-nitrothiophen-2-yl)methylene)indolin-2-one (pH and temperature not specified in the publication) [Jeankumar 2014]; 0.00099 mM for 1-acetylindoline-2,3-dione (pH and temperature not specified in the publication) [Jeankumar 2014]; 0.00101 mM for 3-(4-nitrobenzylidene)indolin-2-one (pH and temperature not specified in the publication) [Jeankumar 2014]; 0.00108 mM for isatin (pH and temperature not specified in the publication) [Jeankumar 2014]; 0.00196 mM for 1-methylindoline-2,3-dione (pH and temperature not specified in the publication) [Jeankumar 2014]; 0.01513 mM for 5-naphthyl-7-propyl-3H-pyrazolo-[4,3-d][1,2,3]triazin-4[5h]-one (pH and temperature not specified in the publication) [Jeankumar 2014]; 0.01563 mM for 3-amino-1-(3-(4-hydroxybut-1-yn-1-yl)phenyl)-1H-benzol[f]chromene-2-carbonitril (pH and temperature not specified in the publication) [Jeankumar 2014]; 0.01974 mM for 2-chloro-3-(5,6-difluoro-1H-indol-3-yl)quinoxaline (pH and temperature not specified in the publication) [Jeankumar 2014]; 0.0198 mM for 3-(3-methoxyphenyl)-5,6,7,8-tetrahydrobenzo[b]thieno[2,3d]pyrimidin-4[3H]-one (pH and temperature not specified in the publication) [Jeankumar 2014]; 0.0227 mM for 1-ethylindoline-2,3-dione (pH and temperature not specified in the publication) [Jeankumar 2014]
IC50 in Mycobacterium tuberculosis: 0.0233 mM for 1-phenylindoline-2,3-dione (pH and temperature not specified in the publication) [Jeankumar 2014]; 0.025 mM for (Z)-N-(1-acetyl-2-oxoindolin-3-ylidene)hydrazinecarboxamide (pH and temperature not specified in the publication) [Jeankumar 2014]; 0.0256 mM for 5-(4-(furan-2-carbonyl)piperazin-1-yl)indoline-2,3-dione (pH and temperature not specified in the publication) [Jeankumar 2014]; 0.0288 mM for 5-(piperidin-1-yl)indoline-2,3-dione (pH and temperature not specified in the publication) [Jeankumar 2014]; 0.0305 mM for (Z)-N-(1-acetyl-2-oxoindolin-3-ylidene)hydrazinecarbothioamide (pH and temperature not specified in the publication) [Jeankumar 2014]; 0.0319 mM for 5-(4-methylpiperazin-1-yl)indoline-2,3-dione (pH and temperature not specified in the publication) [Jeankumar 2014]; 0.0365 mM for 5-(2,5-dimethylphenyl)indoline-2,3-dione (pH and temperature not specified in the publication) [Jeankumar 2014]; 0.0371 mM for 5-phenylindoline-2,3-dione (pH and temperature not specified in the publication) [Jeankumar 2014]; 0.0399 mM for 5-(piperazin-1-yl)indoline-2,3-dione (pH and temperature not specified in the publication) [Jeankumar 2014]; 0.041 mM for 1-pivaloylindoline-2,3-dione (pH and temperature not specified in the publication) [Jeankumar 2014]; 0.0541 mM for (Z)-N-(2-oxoindolin-3-ylidene)hydrazinecarboxamide (pH and temperature not specified in the publication) [Jeankumar 2014]; 0.0557 mM for 5-(4-(3-(tert-butyl)phenyl)piperazin-1-yl)indoline-2,3-dione (pH and temperature not specified in the publication) [Jeankumar 2014]; 0.0669 mM for (Z)-N-(2-oxoindolin-3-ylidene)hydrazinecarbothioamide (pH and temperature not specified in the publication) [Jeankumar 2014]; 0.07512 mM for 1-isopropylindoline-2,3-dione (pH and temperature not specified in the publication) [Jeankumar 2014]; 0.0957 mM for 5-(2,3-dichlorophenyl)indoline-2,3-dione (pH and temperature not specified in the publication) [Jeankumar 2014]; 0.09656 mM for 1-(prop-1-en-2-yl)indoline-2,3-dione (pH and temperature not specified in the publication) [Jeankumar 2014]; 0.09814 mM for (Z)-3-(hydroxyimino)indolin-2-one (pH and temperature not specified in the publication) [Jeankumar 2014]; 0.1 mM for (Z)-3-((5-nitrothiazol-2-yl)imino)indolin-2-one (pH and temperature not specified in the publication) [Jeankumar 2014]; 0.1 mM for (Z)-3-((6-nitrobenzo[d]thiazol-2-yl)imino)indolin-2-one (pH and temperature not specified in the publication) [Jeankumar 2014]; 0.00106 mM for carvacrol (pH and temperature not specified in the publication) [Alokam 2014]
IC50 in Mycobacterium tuberculosis: 0.00408 mM for 2-isopropyl-5-methylphenyl acetate (pH and temperature not specified in the publication) [Alokam 2014]; 0.0116 mM for p-cymene (pH and temperature not specified in the publication) [Alokam 2014]; 0.01363 mM for 2-methyl-5-(prop-1-en-2-yl)cyclohexanol (pH and temperature not specified in the publication) [Alokam 2014]; 0.01513 mM for 5-naphthyl-7-propyl-3H-pyrazolo[4,3-d][1,2,3]triazin-4(5H)-one (pH and temperature not specified in the publication) [Alokam 2014]; 0.01563 mM for N-[(3-(2-amino-3-cyano-2H-benzo[h]chromen-4-y))phenyl]methylidyne]-2-hydroxyethanaminium (pH and temperature not specified in the publication) [Alokam 2014]; 0.01974 mM for 3-chloroquinoxaline (pH and temperature not specified in the publication) [Alokam 2014]; 0.0214 mM for 3-isopropylphenol (pH and temperature not specified in the publication) [Alokam 2014]; 0.02158 mM for 1-isopropyl-2-methoxy-4-methylbenzene (pH and temperature not specified in the publication) [Alokam 2014]; 0.0231 mM for o-Cresol (pH and temperature not specified in the publication) [Alokam 2014]; 0.0248 mM for Vanillin (pH and temperature not specified in the publication) [Alokam 2014]; 0.02638 mM for menthol (pH and temperature not specified in the publication) [Alokam 2014]; 0.02677 mM for 3-methyl-5-(propan-2-yl)phenol (pH and temperature not specified in the publication) [Alokam 2014]; 0.0284 mM for Thymol (pH and temperature not specified in the publication) [Alokam 2014]; 0.02858 mM for eugenol (pH and temperature not specified in the publication) [Alokam 2014]
KM in Mycobacterium tuberculosis: 0.15 mM for chorismate (leaderless MtCM with C-terminal His tag, at 30°C and pH 7.5) [Sasso 2005]; 0.18 mM for chorismate (untagged enzyme, at 30°C and pH 7.5) [Sasso 2005]; 1.2 mM for chorismate [Prakash 2005]; 5 mM for chorismate [Prakash 2005]; for Chorismic acid (Competetive inhibition by I IV Structur: increase the Km) [Agrawal 2007]; A lower Km of 0.5 +/-0.05 mM is obtained with a 27.5 nM protein concentration (11 pmol) whereas a Km of 0.67 +/-0.05 nM is obtained with a 8 nM protein concentration (3.2 pmol) [Kim 2006]; 0.5 mM for chorismate (+/-0.05, substrate chorismate) [Kim 2006]; 1.5 mM for chorismate (at 37°C and pH 7.5) [Kim 2008]; 0.57 mM for chorismate (mutant enzyme G86A) [Sasso 2009]; 1.14 mM for chorismate (wild type enzyme) [Sasso 2009]; Michaelis-Menten kinetics [Khanapur 2017]; 0.5 mM for chorismate (pH 7.0, 37°C) [Khanapur 2017]
kcat in Mycobacterium tuberculosis: 50 s-1 for chorismate (untagged enzyme, at 30°C and pH 7.5) [Sasso 2005]; 56 s-1 for chorismate (leaderless MtCM with C-terminal His tag, at 30°C and pH 7.5) [Sasso 2005]; 26 s-1 for chorismate [Prakash 2005]; 60 s-1 for chorismate (+/-4, substrate chorismate) [Kim 2006]; 5.5 s-1 for chorismate (at 37°C and pH 7.5) [Kim 2008]; 0.11 s-1 for chorismate (mutant enzyme G86A) [Sasso 2009]; 2 s-1 for chorismate (wild type enzyme) [Sasso 2009]; 60 s-1 for chorismate (pH 7.0, 37°C) [Khanapur 2017]
kcat/KM in Mycobacterium tuberculosis: 0.19 mM-1 s-1 for chorismate (mutant enzyme G86A) [Sasso 2009]; 1.75 mM-1 s-1 for chorismate (wild type enzyme) [Sasso 2009]; 120 mM-1 s-1 for chorismate (pH 7.0, 37°C) [Khanapur 2017]
Specific activity in Mycobacterium tuberculosis: 1.2 µmol/min/mg [Prakash 2005]; 74 µmol/min/mg [Prakash 2005]
Function in Mycobacterium tuberculosis: evolution (isozyme MtbCM belongs to the ?AroQ/AroQc family. The family members exhibit sequence similarity only in the N-terminal moiety, and lack a catalytically crucial and conserved arginine residue in helix H1. The proteins contain a catalytic site which is formed within a single protomer and lacks regulatory domain) [Khanapur 2017]; malfunction (the inhibition of secretory isozyme MtbCM may hinder the supply of nutrients to the organism) [Khanapur 2017]; metabolism (Mycobacterium tuberculosis chorismate mutase (MtbCM) catalyzes the rearrangement of chorismate to prephenate in the shikimate biosynthetic pathway which forms the essential amino acids, phenylalanine and tyrosine) [Khanapur 2017]; physiological function (Mycobacterium tuberculosis chorismate mutase (MtbCM) catalyzes the rearrangement of chorismate to prephenate in the shikimate biosynthetic pathway which forms the essential amino acids, phenylalanine and tyrosine. The secretory isozyme MtbCM (encoded by gene Rv1885c) is assumed to play a key role in pathogenesis of tuberculosis. Isozyme MtbCM is independent of regulation) [Khanapur 2017]; metabolism (chorismate mutase is located at the branch point of the shikimate pathway and channels chorismate into the Tyr/Phe-specific branch. The enzyme catalyzes the conversion of chorismate to prephenate) [Alokam 2014]
Localisation in Mycobacterium tuberculosis: cytoplasm (leaderless protein) [Sasso 2005]; periplasmic space (full-length protein) [Sasso 2005]; periplasm [Prakash 2005]; extracellular (Mycobacterium tuberculosis enzyme has been shown to be secreted into the extracellular medium) [Qamra 2006]; Only one of the gene products is secreted into the extracellular space. This observation strongly suggests that while the cytosolic enzyme might have retained its role in the aromatic amino acid synthesis pathway, the secreted enzyme is likely to have evolved a distinct role, such as aiding the bacterium in its pathogenesis [Qamra 2006]; extracellular (MtCM is secreted out of the cell to provide support to Mycobacterium tuberculosis in aromatic amino acid deficient medium) [Agrawal 2007]; extracellular (absence of a discrete periplasmic compartment in Mycobacterium tuberculosis. *MtCM is secreted out of the cytoplasm and through the unusual architecture of the mycobacterial cell wall) [Kim 2006]; intracellular [Sasso 2009]; extracellular (the isozyme MtbCM is secreted) [Khanapur 2017]
Variants in Mycobacterium tuberculosis: D69A (site directed mutagenesis constitute the catalytic site) [Kim 2006]; E109A (site directed mutagenesis constitute the catalytic site) [Kim 2006]; E109Q (site directed mutagenesis constitute the catalytic site) [Kim 2006]; K60A (site directed mutagenesis constitute the catalytic site) [Kim 2006]; The results of the mutagenesis and the activity show that Arg49, Lys 60, Arg72, and Arg134 are essential for catalysis [Kim 2006]; R134A (site directed mutagenesis constitute the catalytic site) [Kim 2006]; R49A (site directed mutagenesis constitute the catalytic site) [Kim 2006]; R72A (site directed mutagenesis constitute the catalytic site) [Kim 2006]; Y105A (site directed mutagenesis constitute the catalytic site) [Kim 2006]; G86A (mutant shows reduced kcat and Km values compared to the wild type enzyme) [Sasso 2009]; K39R (inactive) [Sasso 2009]; L88A (inactive) [Sasso 2009]; R46K (inactive) [Sasso 2009]; R87A (inactive) [Sasso 2009]
Subunits in Mycobacterium tuberculosis: dimer [Qamra 2005, Krengel 2006]; dimer (alpha2, ultracentrifugation, gel filtration) [Sasso 2005]; dimer (2 * 22000, gel filtration, SDS-PAGE) [Prakash 2005]; homodimer (The regulating Trp ligand is found to be sandwiched between the two monomers in a dimer containing residues 66-68) [Qamra 2006]; In MtbCM, while one face of helix 3 contributes to residues involved in monomer-monomer contracts and the allosteric site, the other face contributes to residues involved in the interaction with the substrate. The active site in the gene duplicated monomer is occupied by a sulfate ion and is located in the second half of the polypeptide [Qamra 2006]; homodimer (2 * 18747, all alpha-helical bundle structure, two monomeric subunits) [Kim 2006]; dimer (Each assymmetric unit contains a homodimer, corresponding to the two protomers (A and B) of the biological dimer. The structure of a *MtCM protomer strongly resembles the fold of the EcCM dimer, which consists of two intertwined subunits of three helices each and which comprises two active sites) [Okvist 2006]; Ligand-induced structural changes are shown. Experiments neither show evidence for an equilibrium between the dimer and a *MtCM dimer of an intertwined nature, nor for an equilibrium with a monomer at lower protein concentrations as observed for engineered topology variants of chorismate mutases. The active site of *MtCM is highly similar to the catalytic sites of the other structurally characterized AroQ chorismate mutases [Okvist 2006]; homodimer (2 * 6000, SDS-PAGE) [Kim 2008]; homodimer (2 * 36000) [Khanapur 2017]; secretory isozyme MtbCM undergoes dimerization mediated through residues (90-119) spanning H3 in both subunits, with the two helices placed anti parallel to each other. The polypeptide consists of eight a-helices H-H8 connected by turns and loop segments [Khanapur 2017]
Molecular weight in Mycobacterium tuberculosis: 22000 Da (monomer, SDS-PAGE) [Qamra 2005, Prakash 2005]; 18600 Da (monomer, calculated, 167-residue untagged lederless MtCM) [Sasso 2005]; 18600 Da (monomer, mass spectrometry, 167-residue untagged lederless MtCM) [Sasso 2005]; 19540 Da (monomer, calculated from the variant that lacks 33 N-terminal residues) [Sasso 2005]; 19540 Da (monomer, mass spectrometry) [Sasso 2005]; 19670 Da (monomer, calculated from the leaderless variant with additional start methionine) [Sasso 2005]; 19670 Da (monomer, mass, spectrometry, leaderless variant with additional start methionine) [Sasso 2005]; 23000 Da (monomer, SDS-PAGE, 167-residue untagged lederless MtCM) [Sasso 2005]; 35400 Da (ultracentrifugation) [Sasso 2005]; 43400 Da (gel filtration) [Sasso 2005]; 37200 Da [Krengel 2006]; 18747 Da (2 * 18747, all alpha-helical bundle structure, two monomeric subunits) [Kim 2006]; 37000 Da (monomeric molecular mass 18474 Da. Absorbance, liquid chromatography-mass spectrometry) [Kim 2006]; 6000 Da (2 * 6000, SDS-PAGE) [Kim 2008]; 10090 Da (90-MtCM, MALDI-TOF mass spectrometry and calculated from amino acid sequence) [Kim 2008]; 11770 Da (105-MtCM, MALDI-TOF mass spectrometry and calculated from amino acid sequence) [Kim 2008]
pH optimum in Mycobacterium tuberculosis: 7.5 [Prakash 2005, Qamra 2006, Kim 2006]; 7.5 (assay at) [Krengel 2006]; 6.5 (assay at) [Agrawal 2007]; 7 (assay at) [Khanapur 2017]
pH range in Mycobacterium tuberculosis: 6-8.5 [Prakash 2005]; 4-7.5 [Kim 2006]; 5-9 (the catalytic efficiency (kcat/Km) of *MtCM increases by two orders of magnitude upon decreasing the pH from 9 to 5) [Okvist 2006]
Temperature optimum in Mycobacterium tuberculosis: 20 °C (assay at) [Krengel 2006]; 37 °C (at assay) [Kim 2006]; 37 °C (assay at) [Khanapur 2017]
Temperature range in Mycobacterium tuberculosis: 37-50 °C (maximally active in this range) [Prakash 2005]
pI in Mycobacterium tuberculosis: 4.9 (calculated) [Sasso 2005]
Thermal stability in Mycobacterium tuberculosis: calculated Tm: 48°C [Sasso 2005]; 60 °C (complete denaturation of the enzyme occurs at a temperature close to 60°C) [Prakash 2005]; *MtCM melting temperature of 48°C [Okvist 2006]; 60 °C (isozyme MtCM meltig temperature is 48°C, complete inactivation at 60°C) [Khanapur 2017]
Crystal structure in Mycobacterium tuberculosis: analysis reveals the presence of two monomers in the asymmetric unit [Qamra 2005]; *MtCM, encoded by ORF Rv1885c in strain H37Rv. First characterized example of an AroQgamma fold. Description of the crystal optimization of a protein target that crystallizes very rapidly. 1. 175-residue version of *MtCM (encoded on plasmid pKTU3-HCT, dissolved in 20 mM potassium phosphate buffer pH7.5. 2. leaderless untagged 167-residue version of *MtCM encoded by plasmid pKTU3-HT used, buffered with 20 mM Tris-HCl pH 8.0) [Krengel 2006]; of the homodimeric chorismate mutase (Rv1885c). The crystal structure corresponds to the AroQ class CM of Mycobacterium tuberculosis. Determination of the crystal structure of the unique extracytoplasmic MtbCM in complex with its allosteric ligand, L-Trp. Se-Met MtbCM crystallizes in space group C2 in the presence of Trp. The Mycobacterium tuberculosis enzyme is an all-helical protein. Structural comparisons show that CMs from different organisms have envolved into two completely unrelated protein folds, suggesting separate evolutionary origins of the enzyme. On the basis of the structural fold adopted by the protein, CMs have been classified into the AroH and AroQ classes [Qamra 2006]; MtCM (Rv1885c) (PDB ID-2F6L), docked conformation of (3S,6Z)-8-hydroxy-2-oxabicyclo[3.3.3]undec-6-ene-3,5-dicarboxylic acid, 4-[[2-(3,4-dimethoxyphenyl)ethyl]amino]-3-nitro-5-sulfamoylbenzoic acid, and (3S,6Z)-8-hydroxy-2-azabicyclo[3.3.3]undec-6-ene-3,5-dicarboxylic acid, (2Z)-2-(4-chlorophenyl)-3-(4,5-dimethoxy-2-nitrophenyl)prop-2-enoic acid in the catalytic site of MtCM x-ray crystal structure is shown [Agrawal 2007]; Analysis of the structure shows a novel fold topology for the protein with a topologically rearranged helix containing R134. *MtCM does not have an allosteric regulation site [Kim 2006]; 37.2 kDa. Each asymmetric unit contains a homodimer, corresponding to the two protomers of the biological dimer. *MtCM as a model system for the *AroQ subclass and determined its crystal structure at high resolution, both in its unliganded form and in complex with transition state analog (1S,3S,5R,6R)-6-hydroxy-4-oxabicyco[3.3.1]non-7-ene-1,3-dicarboxylic acid. Heavy-atom derivatives prepared. Successful heavy-atom compounds are lead (II) acetate and thallium (III) acetate [Okvist 2006]; sitting drop vapour diffusion method, using 0.1 M Tris-HCl (pH 8.6), 0.2 M MgCl2, and 20% poly(ethylene glycol) 400 for the 90 amino acid enzyme 90-MtCM [Kim 2008]

References:
[Qamra 2005] Qamra, R.; Prakash, P.; Aruna, B.; Hasnain, S.E.; Mande, S.C. Crystallization and preliminary x-ray crystallographic studies of Mycobacterium tuberculosis chorismate mutase (2005), Acta Crystallogr. Sect. F, F61, 473-475.
[Sasso 2005] Sasso, S.; Ramakrishnan, C.; Gamper, M.; Hilvert, D.; Kast, P. Characterization of the secreted chorismate mutase from the pathogen Mycobacterium tuberculosis (2005), FEBS J., 272, 375-389.
[Prakash 2005] Prakash, P.; Aruna, B.; Sardesai, A.A.; Hasnain, S.E. Purified recombinant hypothetical protein coded by open reading frame Rv1885c of Mycobacterium tuberculosis exhibits a monofunctional AroQ class of periplasmic chorismate mutase activity (2005), J. Biol. Chem., 280, 19641-19648.
[Krengel 2006] Krengel, U.; Dey, R.; Sasso, S.; Okvist, M.; Ramakrishnan, C.; Kast, P. Preliminary X-ray crystallographic analysis of the secreted chorismate mutase from Mycobacterium tuberculosis: a tricky crystallization problem solved (2006), Acta Crystallogr. Sect. F, 62, 441-445.
[Qamra 2006] Qamra, R.; Prakash, P.; Aruna, B.; Hasnain, S.E.; Mande, S.C. The 2.15 A crystal structure of Mycobacterium tuberculosis chorismate mutase reveals an unexpected gene duplication and suggests a role in host-pathogen interactions (2006), Biochemistry, 45, 6997-7005.
[Agrawal 2007] Agrawal, H.; Kumar, A.; Bal, N.C.; Siddiqi, M.I.; Arora, A. Ligand based virtual screening and biological evaluation of inhibitors of chorismate mutase (Rv1885c) from Mycobacterium tuberculosis H37Rv (2007), Bioorg. Med. Chem. Lett., 17, 3053-3058.
[Kim 2006] Kim, S.K.; Reddy, S.K.; Nelson, B.C.; Vasquez, G.B.; Davis, A.; Howard, A.J.; Patterson, S.; Gilliland, G.L.; Ladner, J.E.; Reddy, P.T. Biochemical and structural characterization of the secreted chorismate mutase (Rv1885c) from Mycobacterium tuberculosis H37Rv: an *AroQ enzyme not regulated by the aromatic amino acids (2006), J. Bacteriol., 188, 8638-8648.
[Schneider 2008] Schneider, C.Z.; Parish, T.; Basso, L.A.; Santos, D.S. The two chorismate mutases from both Mycobacterium tuberculosis and Mycobacterium smegmatis: biochemical analysis and limited regulation of promoter activity by aromatic amino acids (2008), J. Bacteriol., 190, 122-134.
[Okvist 2006] Okvist, M.; Dey, R.; Sasso, S.; Grahn, E.; Kast, P.; Krengel, U. 1.6 A crystal structure of the secreted chorismate mutase from Mycobacterium tuberculosis: novel fold topology revealed (2006), J. Mol. Biol., 357, 1483-1499.
[Kim 2008] Kim, S.K.; Reddy, S.K.; Nelson, B.C.; Robinson, H.; Reddy, P.T.; Ladner, J.E. A comparative biochemical and structural analysis of the intracellular chorismate mutase (Rv0948c) from Mycobacterium tuberculosis H(37)R(v) and the secreted chorismate mutase (y2828) from Yersinia pestis (2008), FEBS J., 275, 4824-4835.
[Okvist 2009] Okvist, M.; Sasso, S.; Roderer, K.; Kast, P.; Krengel, U. A novel noncovalent complex of chorismate mutase and DAHP synthase from Mycobacterium tuberculosis: protein purification, crystallization and X-ray diffraction analysis (2009), Acta Crystallogr. Sect. F, 65, 1048-1052.
[Sasso 2009] Sasso, S.; Okvist, M.; Roderer, K.; Gamper, M.; Codoni, G.; Krengel, U.; Kast, P. Structure and function of a complex between chorismate mutase and DAHP synthase: efficiency boost for the junior partner (2009), EMBO J., 28, 2128-2142.
[Ferrer 2011] Ferrer, S.; Marti, S.; Andres, J.; Moliner, V.; Tunon, I.; Bertran, J. Molecular mechanism of chorismate mutase activity of promiscuos MbtI (2011), Theoret. Chem. Accounts, 128, 601-607.
[Khanapur 2017] Khanapur, M.; Alvala, M.; Prabhakar, M.; Shiva Kumar, K.; Edwin, R.K.; Sri Saranya, P.S.; Patel, R.K.; Bulusu, G.; Misra, P.; Pal, M. Mycobacterium tuberculosis chorismate mutase a potential target for TB (2017), Bioorg. Med. Chem., 25, 1725-1736 .
[Jeankumar 2014] Jeankumar, V.U.; Alokam, R.; Sridevi, J.P.; Suryadevara, P.; Matikonda, S.S.; Peddi, S.; Sahithi, S.; Alvala, M.; Yogeeswari, P.; Sriram, D. Discovery and structure optimization of a series of isatin derivatives as Mycobacterium tuberculosis chorismate mutase inhibitors (2014), Chem. Biol. Drug Des., 83, 498-506 .
[Alokam 2014] Alokam, R.; Jeankumar, V.; Sridevi, J.; Matikonda, S.; Peddi, S.; Alvala, M.; Yogeeswari, P.; Sriram, D. Identification and structure-activity relationship study of carvacrol derivatives as Mycobacterium tuberculosis chorismate mutase inhibitors (2014), J. Enzyme Inhib. Med. Chem., 29, 547-554 .